Organism: Homo sapiens

Subunits:
Actin-like protein 6A (ACTL6A, UniProt O96019). Involved in transcriptional activation and repression of select genes by chromatin remodeling (alteration of DNA-nucleosome topology). Required for maximal ATPase activity of SMARCA4/BRG1/BAF190A and for association of the SMARCA4/BRG1/BAF190A containing remodeling complex BAF with chromatin/nuclear matrix. Belongs to the neural progenitors-specific chromatin remodeling complex (npBAF complex) and is required for the proliferation of neural progenitors. During neural development a switch from a stem/progenitor to a post-mitotic chromatin remodeling mechanism occurs as neurons exit the cell cycle and become committed to their adult state. The transition from proliferating neural stem/progenitor cells to post-mitotic neurons requires a switch in subunit composition of the npBAF and nBAF complexes. As neural progenitors exit mitosis and differentiate into neurons, npBAF complexes which contain ACTL6A/BAF53A and PHF10/BAF45A, are exchanged for homologous alternative ACTL6B/BAF53B and DPF1/BAF45B or DPF3/BAF45C subunits in neuron-specific complexes (nBAF). The npBAF complex is essential for the self-renewal/proliferative capacity of the multipotent neural stem cells. The nBAF complex along with CREST plays a role regulating the activity of genes essential for dendrite growth (By similarity). Component of the NuA4 histone acetyltransferase (HAT) complex which is involved in transcriptional activation of select genes principally by acetylation of nucleosomal histones H4 and H2A. This modification may both alter nucleosome - DNA interactions and promote interaction of the modified histones with other proteins which positively regulate transcription. This complex may be required for the activation of transcriptional programs associated with oncogene and proto-oncogene mediated growth induction, tumor suppressor mediated growth arrest and replicative senescence, apoptosis, and DNA repair. NuA4 may also play a direct role in DNA repair when recruited to sites of DNA damage. Putative core component of the chromatin remodeling INO80 complex which is involved in transcriptional regulation, DNA replication and probably DNA repair.
Histone acetyltransferase KAT5 (KAT5, UniProt Q92993), EC 2.3.1.48. Catalytic subunit of the NuA4 histone acetyltransferase complex which is involved in transcriptional activation of select genes principally by acetylation of nucleosomal histones H4 and H2A. This modification may both alter nucleosome-DNA interactions and promote interaction of the modified histones with other proteins which positively regulate transcription. This complex may be required for the activation of transcriptional programs associated with oncogene and proto-oncogene mediated growth induction, tumor suppressor mediated growth arrest and replicative senescence, apoptosis, and DNA repair. NuA4 may also play a direct role in DNA repair when recruited to sites of DNA damage. Directly acetylates and activates ATM. In case of HIV-1 infection, interaction with the viral Tat protein leads to KAT5 polyubiquitination and targets it to degradation.
RuvB-like 1 (RUVBL1, UniProt Q9Y265), EC 3.6.4.12. Possesses single-stranded DNA-stimulated ATPase and ATP-dependent DNA helicase (3' to 5') activity; hexamerization is thought to be critical for ATP hydrolysis and adjacent subunits in the ring-like structure contribute to the ATPase activity. Component of the NuA4 histone acetyltransferase complex which is involved in transcriptional activation of select genes principally by acetylation of nucleosomal histones H4 and H2A. This modification may both alter nucleosome - DNA interactions and promote interaction of the modified histones with other proteins which positively regulate transcription. This complex may be required for the activation of transcriptional programs associated with oncogene and proto-oncogene mediated growth induction, tumor suppressor mediated growth arrest and replicative senescence, apoptosis, and DNA repair. The NuA4 complex ATPase and helicase activities seem to be, at least in part, contributed by the association of RUVBL1 and RUVBL2 with EP400. NuA4 may also play a direct role in DNA repair when recruited to sites of DNA damage. Proposed core component of the chromatin remodeling INO80 complex which is involved in transcriptional regulation, DNA replication and probably DNA repair. Plays an essential role in oncogenic transformation by MYC and also modulates transcriptional activation by the LEF1/TCF1-CTNNB1 complex. Essential for cell proliferation. May be able to bind plasminogen at cell surface and enhance plasminogen activation.
RuvB-like 2 (RUVBL2, UniProt Q9Y230), EC 3.6.4.12. Possesses single-stranded DNA-stimulated ATPase and ATP-dependent DNA helicase (5' to 3') activity; hexamerization is thought to be critical for ATP hydrolysis and adjacent subunits in the ring-like structure contribute to the ATPase activity. Component of the NuA4 histone acetyltransferase complex which is involved in transcriptional activation of select genes principally by acetylation of nucleosomal histones H4 and H2A. This modification may both alter nucleosome - DNA interactions and promote interaction of the modified histones with other proteins which positively regulate transcription. This complex may be required for the activation of transcriptional programs associated with oncogene and proto-oncogene mediated growth induction, tumor suppressor mediated growth arrest and replicative senescence, apoptosis, and DNA repair. The NuA4 complex ATPase and helicase activities seem to be, at least in part, contributed by the association of RUVBL1 and RUVBL2 with EP400. NuA4 may also play a direct role in DNA repair when recruited to sites of DNA damage. Proposed core component of the chromatin remodeling INO80 complex which is involved in transcriptional regulation, DNA replication and probably DNA repair. Plays an essential role in oncogenic transformation by MYC and also modulates transcriptional activation by the LEF1/TCF1-CTNNB1 complex. May also inhibit the transcriptional activity of ATF2.
Transformation/transcription domain-associated protein (TRRAP, UniProt Q9Y4A5). Adapter protein, which is found in various multiprotein chromatin complexes with histone acetyltransferase activity (HAT), which gives a specific tag for epigenetic transcription activation. Component of the NuA4 histone acetyltransferase complex which is responsible for acetylation of nucleosomal histones H4 and H2A. Plays a central role in MYC transcription activation, and also participates in cell transformation by MYC. Required for p53/TP53-, E2F1- and E2F4-mediated transcription activation. Also involved in transcription activation mediated by the adenovirus E1A, a viral oncoprotein that deregulates transcription of key genes. Probably acts by linking transcription factors such as E1A, MYC or E2F1 to HAT complexes such as STAGA thereby allowing transcription activation. Probably not required in the steps following histone acetylation in processes of transcription activation. May be required for the mitotic checkpoint and normal cell cycle progression. Component of a SWR1-like complex that specifically mediates the removal of histone H2A.Z/H2AFZ from the nucleosome.

Enzyme or complex: TIP60 histone acetylase complex